EC 3.4.21.B66: S8 family peptidase (BRENDA)

Protein in Bacillus amyloliquefaciens: A0AAQ2MQD8 (Bacillus velezensis, isolated from chinese traditional douchi, traditional fermented black soya bean) [Yang 2020]
Natural substrates and products in Bacillus amyloliquefaciens: Fibrin + H2O -> ? [Yang 2020]; Fibrinogen + H2O -> ? [Yang 2020]; the enzyme degrades both fibrinogen and fibrin, displaying its highest degrading activity towards the Aalpha-chains followed by Bbeta chains and Cgamma chains. The enzyme is also activated by plasminogen, indicating its ability to degrade fibrinogen and fibrin in two ways: (a) by activating plasminogen conversion into plasmin (plasminogen activator activity), or (b) by direct hydrolysis. It degrades thrombin. Mode of hydrolysis of fibrinogen and fibrin by the enzyme, overview [Yang 2020]; plasminogen + H2O -> ? [Yang 2020]; thrombin + H2O -> ? [Yang 2020]
Substrates and products in Bacillus amyloliquefaciens: Fibrin + H2O -> ? (analysis of the cleavage patterns in fibrin) [Yang 2020]; the enzyme is most likely a serine metalloprotease and belongs to the S8 family peptidases, comparison to other fibrinolytic enzymes some of which are also serine metalloproteases, overview. It also shows amidolytic activity. No activity with N-succinyl-Ala-Ala-Ala-4-nitroanilide [Yang 2020]; N-(p-tosyl)-Gly-Pro-Lys-4-nitroanilide + H2O -> N-(p-tosyl)-Gly-Pro-Lys + 4-nitroaniline [Yang 2020]; N-benzoyl-Phe-Val-Arg-4-nitroanilide + H2O -> N-benzoyl-Phe-Val-Arg + 4-nitroaniline [Yang 2020]; N-succinyl-Ala-Ala-Pro-Phe-4-nitroanilide + H2O -> N-succinyl-Ala-Ala-Pro-Phe + 4-nitroaniline [Yang 2020]
Metals and ions in Bacillus amyloliquefaciens: Ca2+ (31.61% activation at 5 mM) [Yang 2020]; Co2+ (46.16% activation at 5 mM) [Yang 2020]; Cu2+ (31.61% activation at 5 mM) [Yang 2020]; Mg2+ (31.61% activation at 5 mM) [Yang 2020]
Inhibitors (-) in Bacillus amyloliquefaciens: EDTA (almost complete inhibition) [Yang 2020]; Fe2+ (18.96% inhibition at 5 mM) [Yang 2020]; Fe3+ (35.63% inhibition at 5 mM) [Yang 2020]; PMSF (19.27% inhibition at 5 mM) [Yang 2020]; Soybean trypsin inhibitor (73.19% inhibition at 5 mM) [Yang 2020]
Specific activity in Bacillus amyloliquefaciens: 1.5 µmol/min/mg (purified enzyme, substrate N-benzoyl-Phe-Val-Arg-4-nitroanilide, pH 7.8, 37°C) [Yang 2020]; 4.74 µmol/min/mg (purified enzyme, substrate N-(p-tosyl)-Gly-Pro-Lys-4-nitroanilide, pH 7.8, 37°C) [Yang 2020]; 33.13 µmol/min/mg (purified enzyme, substrate N-succinyl-Ala-Ala-Pro-Phe-4-nitroanilide, pH 7.8, 37°C) [Yang 2020]
Function in Bacillus amyloliquefaciens: evolution (the enzyme belongs to the S8 family peptidases. It is most likely a serine metalloprotease and belongs to the S8 family peptidases, comparison to other fibrinolytic enzymes some of which are also serine metalloproteases, overview) [Yang 2020]
Subunits in Bacillus amyloliquefaciens: x * 29000, SDS-PAGE [Yang 2020]
pH optimum in Bacillus amyloliquefaciens: 7.6 [Yang 2020]
pH range in Bacillus amyloliquefaciens: 7.2-8 (activity range, 70% of maximal activity at pH 7.2 and pH 8.0) [Yang 2020]
Temperature optimum in Bacillus amyloliquefaciens: 41 °C [Yang 2020]
Temperature range in Bacillus amyloliquefaciens: 23-55 °C (activity range) [Yang 2020]
pH stability in Bacillus amyloliquefaciens: 7-11 (stable at, 40% activity remaining at pH 6.0, inactivation at pH 5.0 and pH 12.0) [Yang 2020]
Thermal stability in Bacillus amyloliquefaciens: 23-43 °C (purified enzyme, over 80% activity remaining after 30 min incubation. Relative activity and thermostability of the purified enzyme sharply decreased above 43°C. Inactivation at 53°C) [Yang 2020]
Cloning in Bacillus amyloliquefaciens: DNA and amino acid sequence determination and analysis, genetic ontology [Yang 2020]
Names used in Bacillus amyloliquefaciens: fibrinogenolytic enzyme [Yang 2020]; fibrinolytic enzyme [Yang 2020]; S8 family peptidase (UniProt) [Yang 2020]; subtilisin-like serine metalloprotease [Yang 2020]

Protein in Bacillus amyloliquefaciens Jxnuwx-1: A0AAQ2MQD8 (Bacillus velezensis, isolated from chinese traditional douchi, traditional fermented black soya bean) [Yang 2020]
Natural substrates and products in Bacillus amyloliquefaciens Jxnuwx-1: Fibrin + H2O -> ? [Yang 2020]; Fibrinogen + H2O -> ? [Yang 2020]; the enzyme degrades both fibrinogen and fibrin, displaying its highest degrading activity towards the Aalpha-chains followed by Bbeta chains and Cgamma chains. The enzyme is also activated by plasminogen, indicating its ability to degrade fibrinogen and fibrin in two ways: (a) by activating plasminogen conversion into plasmin (plasminogen activator activity), or (b) by direct hydrolysis. It degrades thrombin. Mode of hydrolysis of fibrinogen and fibrin by the enzyme, overview [Yang 2020]; plasminogen + H2O -> ? [Yang 2020]; thrombin + H2O -> ? [Yang 2020]

References:
[Yang 2020] Yang, H.; Yang, L.; Li, X.; Li, H.; Tu, Z.; Wang, X. Genome sequencing, purification, and biochemical characterization of a strongly fibrinolytic enzyme from Bacillus amyloliquefaciens Jxnuwx-1 isolated from Chinese traditional douchi (2020), J. Gen. Appl. Microbiol., 66, 153-162.